Pathway figure: Model for the HptB regulatory network
Paper: Regulatory RNAs and the HptB/RetS signalling pathways fine-tune Pseudomonas aeruginosa pathogenesis. Christophe Bordi, et al. Mol Microbiol. 2010 Jun;76(6):1427-1443. PMC2904497, F11

Caption: Model for the HptB regulatory network. HptB has a negative impact on PA3346 activity. In the absence of HptB, PA3346 dephosphorylates the putative anti-anti-σ factor PA3347 (yellow) through the activity of its PP2C domain (in blue). Dephosphorylated PA3347 could bind a putative anti-σ factor (purple), which allows the release of a yet uncharacterized σ factor (green). This σ factor may have a specific impact on rsmY gene expression, but not on rsmZ gene expression. The controlled expression of rsmY through the HptB/PA3346/PA3347 cascade is still GacA-dependent, suggesting GacA synergistically acts on the rsmY promoter together with the unknown σ factor. Overproduction of RsmY alone (through the PA3346/PA3347 pathway) results in overexpression of pel genes and repression of T3SS genes but not in overexpression of the T6SS genes, which are specifically controlled through the RetS pathway. The rest of the model integrates previous published data. The activity of RsmY and RsmZ is through RsmA titration, which is not represented in the figure. The RetS control through interference with the GacS activity was previously published (). The potential role of three hybrid sensors, PA2824, PA1611 or PA1976 on HptB activation and the retro-transfer of phosphate from HptB onto RetS comes also from previously published data ().
